PPX1 (SGD:S000001244)
Organism: Saccharomyces cerevisiae S288C
Type: Gene Ontology causal activity model

Annotated activities:
- PPX1 has exopolyphosphatase activity [PMID 31175919]
- PPX1 acts in polyphosphate catabolic process [PMID 7860598]
Other statements:
- PPX1 (active in mitochondrial matrix) [PMID 12946255]
- PPX1 (located in cytoplasm) [PMID 7860598]